# small nucleolar RNA SNORA7
KEGG ortholog K26322
Symbol: SNORA7, ACA7

[Functional classification]
  KEGG Orthology (KO) > Brite Hierarchies > Protein families: genetic information processing > Ribosome biogenesis
  KEGG Orthology (KO) > Brite Hierarchies > RNA family > Non-coding RNAs
  Ribosome biogenesis > Related small nucleolar RNAs > Box H/ACA snoRNAs > SnoRNAs act as guides for pseudouridynation
  Non-coding RNAs > Small non-coding RNA > Small nucleolar RNA

[Genes in model organisms]
  Homo sapiens (human): 124902078, 124902824, 124905268, SNORA7A, SNORA7B
  Mus musculus (house mouse): Snora7a, Gm27991
  Rattus norvegicus (rat): 120093422

[References]
  Kiss AM et al. Human box H/ACA pseudouridylation guide RNA machinery. Mol Cell Biol 24:5797-807 (2004) doi:10.1128/MCB.24.13.5797-5807.2004
